A KEGG ortholog group

Diseases
* Deafness, autosomal dominant (H00604)

Functional classification
* KEGG Orthology (KO) > Brite Hierarchies > Protein families: metabolism > Protein kinases
* Enzymes > 2. Transferases > 2.7  Transferring phosphorus-containing groups > 2.7.10  Protein-tyrosine kinases > 2.7.10.1  receptor protein-tyrosine kinase
* Protein kinases > Receptor tyrosine kinases (RTK) > EPH family [OT]

This ortholog is Eph receptor A10.
KEGG ortholog K08897
Symbol: EPHA10
EC: 2.7.10.1

Genes in model organisms
* Homo sapiens (human): EPHA10
* Mus musculus (house mouse): Epha10
* Rattus norvegicus (rat): Epha10

Cross-references
* GO: 0005003

References
* Aasheim HC et al. Characterization of a novel Eph receptor tyrosine kinase, EphA10, expressed in testis. Biochim Biophys Acta 1723:1-7 (2005) doi:10.1016/j.bbagen.2005.01.011
